# nNos-Capon-Dexras1 complex

Organism: Mus musculus
Source: CORUM
Cell line: brain
Purification: affinity chromatography technologies
Reference: PMID 11086993

The authors describe that CAPON enhances nNOS-mediated activation of Dexras1 through the ternary complex whereby CAPON links nNOS to Dexras1.

Subunits (3):
- Nos1ap (nitric oxide synthase 1 (neuronal) adaptor protein): Carboxyl-terminal PDZ ligand of neuronal nitric oxide synthase protein 
- Nos1 (nitric oxide synthase 1, neuronal): Nitric oxide synthase, brain
- Rasd1 (RAS, dexamethasone-induced 1): Dexamethasone-induced Ras-related protein 1

Functions: nitric oxide mediated signal transduction; cytoplasm
